butylphen
Gallus gallus, Comparative Toxicogenomics Database, MeSH C006862

Interactions in context:
- butylphen inhibits the reaction [[6-fluorotestosterone co-treated with Norgestrel] binds to and results in increased activity of AR protein] (PMID 33049310)
- butylphen binds to and results in increased activity of ESR1 protein (PMID 33049310)
